MNXR131273: metallocarboxypeptidase D

Reaction: Dansyl-Phe-Phe (MNXM167602) + L-arginine (MNXM739527) = Dansyl-Phe-Phe-Arg (MNXM167603) + H2O (WATER)
Not balanced or not checked.
Compounds:
- Dansyl-Phe-Phe (MNXM167602; sabiorkM:27654)
- L-arginine (MNXM739527; chebi:32682), C6H15N4O2, charge 1, SMILES NC(=[NH2+])NCCC[C@H]([NH3+])C(=O)[O-]
- Dansyl-Phe-Phe-Arg (MNXM167603; sabiorkM:27655)
- H2O (WATER; mnx:WATER), H2O, charge 0, SMILES [H]O[H]
EC numbers: 3.4.17.22 (metallocarboxypeptidase D)

The same reaction in each source database:
- SABIO-RK 12380: H2O + Dansyl-Phe-Phe-Arg = L-Arginine + Dansyl-Phe-Phe
